# (2S,3S)-3-hydroxyarginine hydrolyase (cyclizing, (2S,3R)-capreomycidine-forming)
KEGG reaction R09364

## Equation
beta-Hydroxyarginine <=> L-Capreomycidine + H2O

## Compounds
* H2O (C00001, H2O)
* L-Capreomycidine (C18472, C6H12N4O2)
* beta-Hydroxyarginine (C18473, C6H14N4O3)

## Substrate-product pairs
* L-Capreomycidine / beta-Hydroxyarginine (RC02492)

## Pathways
* Biosynthesis of various antibiotics (map00998)
* Biosynthesis of secondary metabolites (map01110)

## Enzymes
* capreomycidine synthase (EC 4.2.1.145)

## Orthologs
* capreomycidine synthase (vioD, K20615)

## Cross-references
* RHEA: 38162
